1-tetracosanol (cpd24934) in ModelSEED biochemistry

formula C24H50O, charge 0, mass 354.0; SMILES CCCCCCCCCCCCCCCCCCCCCCCCO; InChIKey TYWMIZZBOVGFOV-UHFFFAOYSA-N

Synonyms: lignocerol; lignoceryl alcohol; n-tetracosanol; tetracosan-1-ol; tetracosanol; tetracosyl alcohol

MetaCyc CPD-7874

Consumed in:
- NADP + 1-tetracosanol <=> NADPH + 3 H+ + (15Z)-tetracos-15-enal (rxn36010, EC 1.1.1.71)
- NAD + 1-tetracosanol <=> NADH + 3 H+ + (15Z)-tetracos-15-enal (rxn36011, EC 1.1.1.71)
- NADP + 1-tetracosanol <=> NADPH + H+ + tetracosanal (rxn36135, EC 1.1.1.71)
- NAD + 1-tetracosanol <=> NADH + H+ + tetracosanal (rxn36136, EC 1.1.1.71)
- O2 + 1-tetracosanol => H2O2 + tetracosanal (rxn37773)